One subsystem of iECBD_1354, a genome-scale metabolic model of Escherichia coli 'BL21-Gold(DE3)pLysS AG': 6 reactions and 10 genes.

1. Glutaminase, EC 6.3.5.2, 4.3.3.6, 6.3.5.5, 1.4.7.1, 6.3.5.4, 3.5.1.2, 6.3.4.2, 1.4.1.13, 3.5.1.38
   L-Glutamine + H2O → L-Glutamate + Ammonium  (periplasm)
   Genes: ECBD_0783

2. Glutamine synthetase, EC 6.3.1.2
   ATP + L-Glutamate + Ammonium → ADP + L-Glutamine + H+ + Phosphate  (cytosol)
   Genes: ECBD_4157 or ECBD_2320

3. Glutaminase, EC 6.3.5.2, 4.3.3.6, 6.3.5.5, 1.4.7.1, 6.3.5.4, 3.5.1.2, 6.3.4.2, 1.4.1.13, 3.5.1.38
   L-Glutamine + H2O → L-Glutamate + Ammonium  (cytosol)
   Genes: ECBD_1830 or ECBD_3171 or ECBD_2118

4. Glutamate Decarboxylase, EC 4.1.1.15
   L-Glutamate + H+ → 4-Aminobutanoate + CO2  (cytosol)
   Genes: ECBD_2146

5. Glutamate dehydrogenase (NADP), EC 1.4.1.13, 1.4.1.3, 1.4.1.4
   L-Glutamate + H2O + NADP+ ⇌ 2-Oxoglutarate + H+ + NADPH + Ammonium  (cytosol)
   Genes: ECBD_1883

6. Glutamate synthase (NADPH), EC 1.4.1.13
   2-Oxoglutarate + L-Glutamine + H+ + NADPH → 2 L-Glutamate + NADP+  (cytosol)
   Genes: ECBD_0530 and ECBD_0529

Genes: ECBD_4157, ECBD_2320, ECBD_2146, ECBD_1883, ECBD_1830, ECBD_3171, ECBD_2118, ECBD_0783, ECBD_0530, ECBD_0529

Subsystem: Glutamate Metabolism